MNXR177220: RXN-8405.c

Reaction: Cu:pyrimidine-2,6-bis(thiocarboxylate) (MNXM11207) + tetrachloromethane (MNXM3103) + H2O (WATER) = Cu:pyrimidine-2-thiocarboxylate, 6-carboxylate (MNXM11209) + H(+) (MNXM1) + chloride (MNXM735978) + trichloromethanethiol (MNXM9171)
Mass and charge balanced.
Compounds:
- Cu:pyrimidine-2,6-bis(thiocarboxylate) (MNXM11207; metacycM:CPD-8208), C7H4ClCuNO2S2, charge 0, SMILES O=C1S[Cu]2(Cl)SC(=O)C3C=CC=C1N32
- tetrachloromethane (MNXM3103; chebi:27385), CCl4, charge 0, SMILES ClC(Cl)(Cl)Cl
- H2O (WATER; mnx:WATER), H2O, charge 0, SMILES [H]O[H]
- Cu:pyrimidine-2-thiocarboxylate, 6-carboxylate (MNXM11209; metacycM:CPD-8212), C7H4ClCuNO3S, charge 0, SMILES O=C1S[Cu]2(Cl)OC(=O)C3C=CC=C1N32
- H(+) (MNXM1; mnx:PROTON), H, charge 1, SMILES [H+]
- chloride (MNXM735978; chebi:17996), Cl, charge -1, SMILES [Cl-]
- trichloromethanethiol (MNXM9171; metacycM:CPD-8211), CHCl3S, charge 0, SMILES [H]SC(Cl)(Cl)Cl

The same reaction in each source database:
- ModelSEED rxn24900 (RXN-8405.c): H2O + Tetrachloromethane + Cu:PDTC = H+ + Cl- + trichloromethanethiol + Cu:pyrimidine-2-thiocarboxylate, 6-carboxylate
